Kinetic measurements of one enzymatic reaction
Xenopus laevis: steroid 17alpha-monooxygenase (EC 1.14.14.19).
  - forward direction; rate law Michaelis-Menten; recombinant; pH 7.4, 22 °C; concentration(Cytochrome b5) 1.5e-07 M, concentration(unknown compound) 2e-09 M, concentration(NADPH) 0.001 M, concentration(Progesterone) 3e-08 to 1e-06 M, kcat 0.06417 ± 0.005667 s^-1, Km(Progesterone) 6.74e-07 ± 1.56e-07 M

Reaction: Progesterone + NADPH + O2 <-> H2O + NADP+ + 17alpha-Hydroxyprogesterone (SABIO-RK)